CLD1, Cld1p (Saccharomyces cerevisiae S288c)
============================================

Lipid-related gene in the LIPID MAPS Proteome Database (LMP006914). Gene ID 853007. UniProt P53264.

Synonyms: -
Alternate names: Cld1p
EC Number: 3.5.1.-
Function: Mitochondrial cardiolipin-specific phospholipase which deacylates de novo synthesized cardiolipin. Part of the remodeling process of cardiolipin, which involves deacylation-reacylation of premature cardiolipin. Has a strong substrate preference for palmitic acid residues and generates monolysocardiolipin for TAZ1- dependent reacylation with unsaturated fatty acids. {ECO:0000269 PubMed:19244244}.
Induction: Expressed in aerobic conditions and under genotoxic stress. {ECO:0000269 PubMed:10601195, ECO:0000269 PubMed:15878181}.
Similarity: Belongs to the peptidase S33 family. ABHD4/ABHD5 subfamily. {ECO:0000305}.
Subcellular Location: Mitochondrion {ECO:0000269 PubMed:19244244}.
KEGG pathways: Glycerophospholipid metabolism
GO function: phospholipase A2 activity (IDA); transferase activity (IEA)
GO process: cardiolipin acyl-chain remodeling (IMP); cardiolipin metabolic process (IDA)
GO component: mitochondrial inner membrane (IDA); mitochondrion (IDA)
Domains: Alpha/Beta hydrolase fold; Alpha/beta hydrolase fold-1